Ortholog: Peribunyaviridae RNA-directed RNA polymerase L
KEGG ortholog K25345
Symbol: L
EC: 2.7.7.48, 3.1.-.-

## Pathways
* Viral replication (map03240)
* Virion - Lassa virus and SFTS virus (map03273)

## Functional classification
* KEGG Orthology (KO) > Brite Hierarchies > Viral protein families > Viral proteins
* Enzymes > 2. Transferases > 2.7  Transferring phosphorus-containing groups > 2.7.7  Nucleotidyltransferases > 2.7.7.48  RNA-directed RNA polymerase
* Viral proteins > -ssRNA viruses > Orthobunyavirus

## Cross-references
* GO: 0003968

## References
* Bennett RS et al. Genome sequence analysis of La Crosse virus and in vitro and in vivo phenotypes. Virol J 4:41 (2007) PMID:17488515
